Pathway figure: Five main classifications of TAMs and SPP1hi‐TAMs: functions and related pathways
Paper: The Research Progress of Tumor‐Associated Macrophages in Prostate Cancer. Si Shen, et al. J Immunol Res. 2026;2026(NA). PMC13238244, F1
Candidate Homo sapiens genes, from OCR of the figure and alias matching: CXCL10, CXCL9, CD80, TAM, MARCO, VEGFA, CS, CD163, EGF, APOE, FABP5, LIPA, TREM2, CD9, MMP9, MMP12

Caption: The five main classifications of TAMs and SPP1hi‐TAMs: functions and related pathways. (A) Prolif‐TAMs are positively regulated by the IFN‐γ‐activated JAK‐STAT pathway, and promote antitumor responses by secreting cytokines such as CXCL9 and CXCL10 to recruit T cells into the tumor microenvironment. (B) Reg‐TAMs bind to PD‐1 on T cells, blocking T cell activation and ultimately inducing their exhaustion. Furthermore, they can promote the adenosine signaling pathway via high expression of CD39/CD73, leading to immunotherapy resistance. (C) Angio‐TAMs directly stimulate endothelial cell proliferation and promote tumor angiogenesis by highly expressing VEGF‐A and ADAMTS1. Tumors can also recruit monocytes and promote their polarization into an Angio‐TAM phenotype in the vasculature. (D) RTM‐TAMs enhance the motility and invasive potential of tumor cells by degrading the ECM and promoting EMT. (E) LAMs exhibit some functional overlap with SPP1hi‐TAMs, sharing similar markers, lipid‐handling genes, and lipid‐sensing receptors. SPP1hi‐TAMs can also promote CD8+ T cell exhaustion via the adenosine pathway
